The Bushen Huoxue formula in the treatment of osteoarthritis based on network pharmacology-molecular targets
Mechanisms of the Bushen Huoxue formula in the treatment of osteoarthritis based on network pharmacology-molecular targets. Tingting Pang, et al. Medicine (Baltimore). 2022 Aug 12;101(32):e29345. PMC9371512, F6

Network of active components-key target-signaling pathway. The hexagonal green nodes represent drug active ingredients, the circular pink nodes represent key targets, and the triangular red nodes represent pathways. HIF = hypoxia-inducible factor, NF = nuclear factor, NOD = nucleotide-binding oligomerization domain, TNF = tumor necrosis factor.

Text mining of the figure suggests these Homo sapiens genes: RET, HPSE, CD44, BRAF, MMP13, THBD, CTSL, IGFBP3, MMP12, CHUK, FOS, PPARG, VDR, MMP2, JUN, TTR, CTSD, CD38, PPARA, MPO, CXCL8, SRC, PTGS2, MMP9, CYCS, TNF, ADRB2, MYC, TEK, BCL2, TP53, CXCL10, CASP3, RELA, ERBB2, IL10, PLAU, KDR, MMP3, SELE, HSP90AA1, CCL2
